EC 6.2.1.31: 2-furoate--CoA ligase

Reaction catalysed:
- 2-furoate + ATP + CoA = 2-furoyl-CoA + AMP + diphosphate
Class: Ligases (EC 6.-.-.-) > Forming carbon-sulfur bonds (EC 6.2.-.-) > Acid--thiol ligases (EC 6.2.1.-)
Rhea reactions: 2-furoate + ATP + CoA = 2-furoyl-CoA + AMP + diphosphate (RHEA:19269)
